TYR: innate immunity interactions
Curated in InnateDB. Organism: Homo sapiens.

Complex of 3 interactors (physical interaction; TYR dna). chromatin immunoprecipitation assays, melanoma cell line, PMID 17000761